Reaction: N6 Acetyl LL 2 6 diaminoheptanedioate + 2-oxoglutarate = L-2-acetamido-6-oxoheptanedioate + L-glutamate
Not balanced or not checked.
Compounds:
- N6 Acetyl LL 2 6 diaminoheptanedioate (MNXM1092534; biggM:al26da)
- 2-oxoglutarate (MNXM1368744; chebi:16810), C5H4O5, charge -2, SMILES O=C([O-])CCC(=O)C(=O)[O-]
- L-2-acetamido-6-oxoheptanedioate (MNXM1872; chebi:58117), C9H11NO6, charge -2, SMILES CC(=O)N[C@@H](CCCC(=O)C(=O)[O-])C(=O)[O-]
- L-glutamate (MNXM741173; chebi:29985), C5H8NO4, charge -1, SMILES [NH3+][C@@H](CCC(=O)[O-])C(=O)[O-]

The same reaction in each source database:
- BiGG: L-Glutamate + N Acetyl L 2 amino 6 oxopimelate C9H11NO6 = 2-Oxoglutarate + H+ + N6 Acetyl LL 2 6 diaminoheptanedioate

Names: Acetyldiaminopimelate transaminase

Source identifiers: BiGG ADPTA
MetaNetX MNXR154424
